Organism: Homo sapiens

Ligands in cell-cell communication lists:
- all-trans-Retinoic acid: listed by MetaLinksDB; metabolite binding; score 890

Receptor: GPRC5A
Protein name: Retinoic acid-induced protein 3